Pathway figure: Schematic overview of the ABeta-Cav1.2-ptau-autophagy pathway
Paper: Calcium channel blocking as a therapeutic strategy for Alzheimer’s disease: the case for isradipine. Thimmappa S. Anekonda, et al. Biochim Biophys Acta. ;1812(12):1584-1590. PMC3275089, F1
Candidate Homo sapiens genes, from OCR of the figure and alias matching: CAV2, CAV1, APP, CALHM1

Caption: A schematic overview of the Aβ-Cav1.2-ptau-autophagy pathway. Three sections of the figure are separated by dashed lines for clarity. Soluble Aβ oligomers, soluble and insoluble Aβ fibrils generated from amyloid precursor protein (APP) processing cause increased expression of Cav1.2 through beta 2 adrenergic receptor (β2AR)/cyclin AMP (cAMP) or other unknown pathways (section 1). Aβ production can be directly modulated by mutations in the calcium homeostasis modulator 1 (CALHM1) receptor located on the endoplasmic reticulum, or in response to treatment with dihydropyridine (DHP) class of calcium channel blockers (CCBs) (section 2). Intracellular or extracellular Aβ can cause over-expression of cav1.2, increased influx of Ca2, disrupted autophagy, and up-regulated ptau expression (section 3). Ca2+-calpain pathway can directly increase ptau levels or dampen autophagy function. Pathological accumulation of autophagosomal vacuoles and ptau will lead to loss of spatial memory and cognition in AD (section 3). Isradipine (ISR) appears to block this pathway.
